Organism: Homo sapiens
Source: CSPA celltype, cell type

Members (217):
- ABCB1, ADAM10, ADAM17, ADCY7, ADCY9, ADGRE2, ADGRE5, ADGRG1, ADRB2, ANO6, ANO9, ATP1B1, ATP1B3, BMPR2, BSG, BST2, C1orf159, C4A, CACNA2D2, CADM1, CCT4, CD101, CD109, CD160, CD200R1, CD226, CD244, CD27, CD274, CD37, CD38, CD40, CD44, CD46, CD47, CD48, CD5, CD53, CD55, CD58, CD59, CD6, CD63, CD69, CD7, CD84, CD96, CEMIP2, CLDND1, CLEC12A
- CLEC2B, CLEC2D, CLU, CXCR1, CXCR3, CYBB, CYTH1, DCBLD1, DMXL2, ECE1, EMB, EMP3, ENO1, F2R, FAM234A, FAS, FCGR1A, FCGR3A, FCGR3B, FCRL3, FCRL6, FN1, GAPDH, GBA1, GGT1, GOLM2, GPR132, GPR155, GPR65, GZMH, HEG1, HLA-DPA1, HLA-F, HNRNPK, HP, HSPA8, HYOU1, ICAM1, ICAM2, ICAM3, IFNAR1, IFNAR2, IFNGR1, IGF1R, IGHG1, IGHG2, IGHM, IGSF8, IL10RA, IL10RB
- IL17RA, IL18R1, IL2RB, IL2RG, IL7R, ITGA4, ITGA5, ITGA6, ITGAL, ITGAM, ITGAV, ITGAX, ITGB1, ITGB2, ITGB7, KIR2DL3, KIR2DL5A, KIR2DS1, KIR2DS4, KLRB1, KLRC1, KLRF1, KLRG1, LAIR1, LAMB1, LAMP1, LILRA1, LMBRD1, LNPEP, LPAR5, LRRC15, LRRC8C, LY75, LY9, M6PR, MPIG6B, MPZL1, MRC2, NCAM1, NCR3, NCSTN, NECTIN1, NEO1, NMUR1, NPC1, NPTN, NUP210, OGN, P2RX7, P2RY10
- P2RY11, P2RY8, PA2G4, PACC1, PECAM1, PFN1, PIEZO1, PILRA, PLXNA1, PLXNB2, PLXNC1, PLXND1, PPIAL4C, PPIAL4G, PRF1, PRNP, PROCR, PTAFR, PTGDR2, PTGER2, PTPRC, PTPRJ, RNF149, RPL32, S1PR4, S1PR5, SELL, SEMA4D, SERPINA1, SIGLEC5, SIGLEC7, SIGLEC9, SIRPB1, SLAMF6, SLAMF7, SLC11A2, SLC12A6, SLC1A4, SLC26A6, SLC29A1, SLC2A1, SLC39A14, SLC39A6, SLC39A8, SLC3A2, SLC43A3, SLC44A2, SLC4A7, SLC7A1, SLCO3A1
- SLCO4C1, SORL1, SPPL2B, SSR2, SUSD1, SYPL1, TGFBR2, TIGIT, TLR3, TM9SF3, TMEM248, TMEM30A, TMIGD2, TRBC1, TSPAN14, UQCRC2, XRCC6

Category: NK